Doxycycline
Homo sapiens, Comparative Toxicogenomics Database, MeSH D004318

Doxycycline results in increased expression of protein:
- ABCB1, ABCC1, HMOX1, MB (PMID 38115220)
- AHR (PMID 22273977)

Doxycycline analog results in decreased activity of protein:
- MMP13, MMP2, MMP8 (PMID 17267227)

Doxycycline results in increased expression of mRNA:
- UGT1A10, UGT1A8 (PMID 22273977)
- MMP13 (PMID 20338993)

Doxycycline results in decreased expression of protein:
- ABCB1 (PMID 11147995)
- GPX4 (PMID 38115220)

Doxycycline affects the expression of mRNA:
- HLA-B (PMID 25811541)

Doxycycline results in decreased activity of protein:
- MMP3 (PMID 17267227)

Doxycycline analog results in decreased expression of protein:
- TARDBP (PMID 24019256)

Interactions in context:
- MB protein inhibits the reaction [Doxycycline results in increased expression of ABCB1 protein] (PMID 38115220)
- MB protein inhibits the reaction [Doxycycline results in increased expression of ABCC1 protein] (PMID 38115220)
- [[Doxycycline results in increased expression of AHR protein] which co-treated with Tobacco Smoke Pollution] results in increased expression of CYP1B1 mRNA (PMID 22273977)
- [Doxycycline results in increased expression of AHR protein] which results in increased expression of CYP1B1 mRNA (PMID 22273977)
- Doxycycline promotes the reaction [erastin results in increased expression of ARID3A mRNA] (PMID 38115220)
- Doxycycline promotes the reaction [erastin results in increased expression of CEBPD mRNA] (PMID 38115220)
- Doxycycline promotes the reaction [erastin results in increased expression of CHST4 mRNA] (PMID 38115220)
- [Doxycycline co-treated with erastin] results in increased expression of CITED2 mRNA (PMID 38115220)
- [Doxycycline co-treated with Bucladesine co-treated with GDNF protein] affects the phosphorylation of CREB1 protein (PMID 36565944)
- [Doxycycline co-treated with Bucladesine co-treated with GDNF protein] affects the reaction [CREB1 protein binds to NR4A1 promoter] (PMID 36565944)
- methylmercuric chloride affects the reaction [[Doxycycline co-treated with Bucladesine co-treated with GDNF protein] affects the phosphorylation of CREB1 protein] (PMID 36565944)
- methylmercuric chloride affects the reaction [[Doxycycline co-treated with Bucladesine co-treated with GDNF protein] affects the reaction [CREB1 protein binds to NR4A1 promoter]] (PMID 36565944)
- [Doxycycline co-treated with Bucladesine co-treated with GDNF protein] affects the reaction [CREBBP protein binds to NR4A1 promoter] (PMID 36565944)
- methylmercuric chloride affects the reaction [[Doxycycline co-treated with Bucladesine co-treated with GDNF protein] affects the reaction [CREBBP protein binds to NR4A1 promoter]] (PMID 36565944)
- Doxycycline inhibits the reaction [Lipopolysaccharides results in increased expression of CXCL8 mRNA] (PMID 25977597)
- Doxycycline inhibits the reaction [[Tetradecanoylphorbol Acetate co-treated with Calcimycin] results in increased secretion of CXCL8 protein] (PMID 16134060)
- [Doxycycline co-treated with Bucladesine co-treated with GDNF protein] affects the reaction [EZH2 protein binds to NR4A1 promoter] (PMID 36565944)
- methylmercuric chloride affects the reaction [[Doxycycline co-treated with Bucladesine co-treated with GDNF protein] affects the reaction [EZH2 protein binds to NR4A1 promoter]] (PMID 36565944)
- Doxycycline promotes the reaction [erastin results in increased expression of GABARAPL1 mRNA] (PMID 38115220)
- [Doxycycline co-treated with Bucladesine co-treated with GDNF protein] affects the expression of NR4A1 mRNA (PMID 36565944)
- [Doxycycline co-treated with Bucladesine co-treated with GDNF protein] affects the expression of NR4A1 protein (PMID 36565944)
- [Doxycycline co-treated with Bucladesine co-treated with GDNF protein] affects the methylation of NR4A1 promoter (PMID 36565944)
- methylmercuric chloride affects the reaction [[Doxycycline co-treated with Bucladesine co-treated with GDNF protein] affects the expression of NR4A1 mRNA] (PMID 36565944)
- methylmercuric chloride affects the reaction [[Doxycycline co-treated with Bucladesine co-treated with GDNF protein] affects the expression of NR4A1 protein] (PMID 36565944)
- methylmercuric chloride affects the reaction [[Doxycycline co-treated with Bucladesine co-treated with GDNF protein] affects the methylation of NR4A1 promoter] (PMID 36565944)
- MB protein promotes the reaction [Doxycycline results in decreased expression of GPX4 protein] (PMID 38115220)
- Doxycycline inhibits the reaction [GSTP1 protein results in increased metabolism of 1-chloro-2,4-dinitrobenzene-glutathione conjugate] (PMID 23769903)
- Doxycycline promotes the reaction [erastin results in increased expression of HMGA2 mRNA] (PMID 38115220)
- Doxycycline promotes the reaction [erastin results in increased expression of HMOX1 mRNA] (PMID 38115220)
- ferrostatin-1 inhibits the reaction [HMOX1 protein results in increased susceptibility to Doxycycline] (PMID 38115220)
- HMOX1 protein results in increased susceptibility to Doxycycline (PMID 38115220)
- MB protein promotes the reaction [Doxycycline results in increased expression of HMOX1 protein] (PMID 38115220)
- Doxycycline analog inhibits the reaction [IL1B protein results in increased expression of MMP13 mRNA] (PMID 17267227)
- Doxycycline inhibits the reaction [IL1B protein results in increased expression of MMP13 mRNA] (PMID 17267227)
- Doxycycline inhibits the reaction [IL1B protein results in increased expression of MMP3 mRNA] (PMID 17267227)
- Doxycycline inhibits the reaction [Lipopolysaccharides results in increased expression of IL6 mRNA] (PMID 25977597)
- Doxycycline promotes the reaction [erastin results in increased expression of KRT5 mRNA] (PMID 38115220)
- Doxycycline promotes the reaction [erastin results in increased expression of MB mRNA] (PMID 38115220)
- MB protein results in increased susceptibility to Doxycycline (PMID 38115220)
- Doxycycline inhibits the reaction [Tetradecanoylphorbol Acetate results in increased expression of and results in increased activity of MMP2 protein] (PMID 19375915)
- Doxycycline inhibits the reaction [Tetradecanoylphorbol Acetate results in increased expression of MMP2 protein] (PMID 17498959)
- Doxycycline inhibits the reaction [Tetradecanoylphorbol Acetate results in increased expression of and results in increased activity of MMP9 protein] (PMID 19375915)
- Doxycycline inhibits the reaction [Tetradecanoylphorbol Acetate results in increased expression of MMP9 protein] (PMID 17498959)
- Doxycycline promotes the reaction [erastin results in increased expression of RNASEL mRNA] (PMID 38115220)
- [Doxycycline co-treated with erastin] results in increased expression of RNF38 mRNA (PMID 38115220)
- Doxycycline promotes the reaction [erastin results in increased expression of SAA1 mRNA] (PMID 38115220)
- Doxycycline inhibits the reaction [SLC22A6 protein results in increased uptake of Anions] (PMID 11855680)
- Doxycycline promotes the reaction [erastin results in increased expression of SLPI mRNA] (PMID 38115220)
- [Doxycycline analog results in decreased expression of TARDBP protein] inhibits the reaction [sodium arsenite affects the localization of TARDBP protein] (PMID 24019256)
- Doxycycline inhibits the reaction [Lipopolysaccharides results in increased expression of TNF mRNA] (PMID 25977597)
- Doxycycline inhibits the reaction [[Tetradecanoylphorbol Acetate co-treated with Calcimycin] results in increased secretion of TNF protein] (PMID 16134060)
- Doxycycline promotes the reaction [Tobacco Smoke Pollution results in increased expression of UGT1A10 mRNA] (PMID 22273977)
- Doxycycline promotes the reaction [Tobacco Smoke Pollution results in increased expression of UGT1A8 mRNA] (PMID 22273977)

Effects on cell and tissue processes:
- Doxycycline results in increased apoptotic DNA fragmentation, in U937 Cells (PMID 9972138)
- Doxycycline results in increased apoptotic process, in U937 Cells (PMID 9972138)
- Doxycycline results in decreased cell death, in Leukocytes, Cell Line, Tumor (PMID 2326552)
- Doxycycline results in decreased cellular metabolic process, in Pancreas, Cell Line, Tumor (PMID 38115220)
- ferrostatin-1 inhibits the reaction [HMOX1 protein promotes the reaction [Doxycycline results in decreased cellular metabolic process]], in Pancreas, Cell Line, Tumor (PMID 38115220)
- HMOX1 protein promotes the reaction [Doxycycline results in decreased cellular metabolic process], in Pancreas, Cell Line, Tumor (PMID 38115220)
- MB protein promotes the reaction [Doxycycline results in decreased cellular metabolic process], in Pancreas, Cell Line, Tumor (PMID 38115220)
- [Doxycycline co-treated with Bucladesine co-treated with GDNF protein] affects histone H3-K14 acetylation, in Fetus, Brain, Neurons, Cell Line (PMID 36565944)
- [[Doxycycline co-treated with Bucladesine co-treated with GDNF protein] affects histone H3-K14 acetylation] which binds to NR4A1 promoter, in Fetus, Brain, Neurons, Cell Line (PMID 36565944)
- methylmercuric chloride affects the reaction [[[Doxycycline co-treated with Bucladesine co-treated with GDNF protein] affects histone H3-K14 acetylation] which binds to NR4A1 promoter], in Fetus, Brain, Neurons, Cell Line (PMID 36565944)
- [Doxycycline co-treated with Bucladesine co-treated with GDNF protein] affects histone H3-K27 trimethylation, in Fetus, Brain, Neurons, Cell Line (PMID 36565944)
- [[Doxycycline co-treated with Bucladesine co-treated with GDNF protein] affects histone H3-K27 trimethylation] which binds to NR4A1 promoter, in Fetus, Brain, Neurons, Cell Line (PMID 36565944)
- methylmercuric chloride affects the reaction [[[Doxycycline co-treated with Bucladesine co-treated with GDNF protein] affects histone H3-K27 trimethylation] which binds to NR4A1 promoter], in Fetus, Brain, Neurons, Cell Line (PMID 36565944)
- [Doxycycline co-treated with Bucladesine co-treated with GDNF protein] affects histone H3-K9 acetylation, in Fetus, Brain, Neurons, Cell Line (PMID 36565944)
- [[Doxycycline co-treated with Bucladesine co-treated with GDNF protein] affects histone H3-K9 acetylation] which binds to NR4A1 promoter, in Fetus, Brain, Neurons, Cell Line (PMID 36565944)
- methylmercuric chloride affects the reaction [[[Doxycycline co-treated with Bucladesine co-treated with GDNF protein] affects histone H3-K9 acetylation] which binds to NR4A1 promoter], in Fetus, Brain, Neurons, Cell Line (PMID 36565944)
- Doxycycline results in increased lipid biosynthetic process, in Hepatocytes, Cell Line, Tumor (PMID 27089845)
- [Doxycycline co-treated with Bucladesine co-treated with GDNF protein] results in increased neuronal action potential propagation, in Fetus, Brain, Neurons, Cell Line (PMID 36565944)
- methylmercuric chloride inhibits the reaction [[Doxycycline co-treated with Bucladesine co-treated with GDNF protein] results in increased neuronal action potential propagation], in Fetus, Brain, Neurons, Cell Line (PMID 36565944)
- [Doxycycline co-treated with Bucladesine co-treated with GDNF protein] results in increased neuron projection development, in Fetus, Brain, Neurons, Cell Line (PMID 36565944)
- methylmercuric chloride inhibits the reaction [[Doxycycline co-treated with Bucladesine co-treated with GDNF protein] results in increased neuron projection development], in Fetus, Brain, Neurons, Cell Line (PMID 36565944)
- [Doxycycline analog results in decreased expression of TARDBP protein] inhibits the reaction [sodium arsenite results in increased protein localization to cytoplasmic stress granule], in PC12 Cells (PMID 24019256)
- Doxycycline results in increased reactive oxygen species metabolic process, in Pancreas, Cell Line, Tumor (PMID 38115220)
- [Doxycycline results in increased reactive oxygen species metabolic process] which results in increased abundance of Reactive Oxygen Species, in Pancreas, Cell Line, Tumor (PMID 38115220)
- MB protein promotes the reaction [[Doxycycline results in increased reactive oxygen species metabolic process] which results in increased abundance of Reactive Oxygen Species], in Pancreas, Cell Line, Tumor (PMID 38115220)
